# Bronchopulmonary Dysplasia
Organism: Homo sapiens
Source: DisGeNet, disease

Members (3):
- IL1B, POSTN, TXN